Pathway: Melanoma - Homo sapiens (human)
KEGG pathway hsa05218
Organism: Homo sapiens (human) (Eukaryotes > Animals > Mammals > Primates)
Class: Human Diseases > Cancer: specific types

Melanoma is a form of skin cancer that has a poor prognosis and which is on the rise in Western populations. Melanoma arises from the malignant transformation of pigment-producing cells, melanocytes. The only known environmental risk factor is exposure to ultraviolet (UV) light and in people with fair skin the risk is greatly increased. Melanoma pathogenesis is also driven by genetic factors. Oncogenic NRAS mutations activate both effector pathways Raf-MEK-ERK and PI3K-Akt. The Raf-MEK-ERK pathway may also be activated via mutations in the BRAF gene. The PI3K-Akt pathway may be activated through loss or mutation of the inhibitory tumor suppressor gene PTEN. These mutations arise early during melanoma pathogenesis and are preserved throughout tumor progression. Melanoma development has been shown to be strongly associated with inactivation of the p16INK4a/cyclin dependent kinases 4 and 6/retinoblastoma protein (p16INK4a/CDK4,6/pRb) and p14ARF/human double minute 2/p53 (p14ARF/HMD2/p53) tumor suppressor pathways. MITF and TP53 are implicated in further melanoma progression.

Interactions and regulation:
Key: -> activation, -| inhibition, => induced expression, =| repressed expression, --- binding, -+- dissociation, ..> indirect effect, -/- lost interaction, ... state change.
BRAF -> MAP2K1/MAP2K2 (phosphorylation)
MAP2K1/MAP2K2 -> MAPK1/MAPK3 (phosphorylation)
MAPK1/MAPK3 => CCND1; CDK4
EGF group (EGF, FGF1, FGF2, FGF3, FGF4, FGF5, FGF6, FGF7, FGF8, FGF9, FGF10, FGF20, FGF21, FGF22, HGF, IGF1, PDGFA, PDGFB, PDGFC, PDGFD, FGF23, FGF18, FGF17, FGF16, FGF19) -> EGFR group (EGFR, FGFR1, IGF1R, MET, PDGFRA, PDGFRB)
EGFR group -> HRAS/KRAS/NRAS
HRAS/KRAS/NRAS -> ARAF/RAF1/BRAF; PIK3CA group (PIK3CA, PIK3CB, PIK3CD, PIK3R1, PIK3R2, PIK3R3)
PIK3CA group -> AKT3/AKT1/AKT2 via Phosphatidylinositol-3,4,5-trisphosphate
AKT3/AKT1/AKT2 -| BAD
ARAF/RAF1/BRAF -> MAP2K1/MAP2K2 (phosphorylation)
PTEN -/- Phosphatidylinositol-3,4,5-trisphosphate
CDKN2A -/- MDM2
MDM2 -| TP53
TP53 => CDKN1A
CDKN1A -| the complex of CDK4/CDK6 + CCND1
the complex of CDK4/CDK6 + CCND1 phosphorylates RB1
NRAS -> ARAF/RAF1/BRAF; PIK3CA group
CDKN2A -/- the complex of CDK4/CDK6 + CCND1
TP53 -/- CDKN1A; GADD45G/GADD45A/GADD45B; BAX; BAK1; DDB2; POLK
E2F1/E2F2/E2F3 -+- RB1

Genes:
AKT3 (10000): AKT serine/threonine kinase 3 [K04456; EC 2.7.11.1]
CDK4 (1019): cyclin dependent kinase 4 [K02089; EC 2.7.11.22]
CDK6 (1021): cyclin dependent kinase 6 [K02091; EC 2.7.11.22]
CDKN1A (1026): cyclin dependent kinase inhibitor 1A [K06625]
CDKN2A (1029): cyclin dependent kinase inhibitor 2A [K06621]
GADD45G (10912): growth arrest and DNA damage inducible gamma [K04402]
P3R3URF-PIK3R3 (110117499): P3R3URF-PIK3R3 readthrough [K02649]
DDB2 (1643): damage specific DNA binding protein 2 [K10140]
GADD45A (1647): growth arrest and DNA damage inducible alpha [K04402]
E2F1 (1869): E2F transcription factor 1 [K06620, K17454]
E2F2 (1870): E2F transcription factor 2 [K09389]
E2F3 (1871): E2F transcription factor 3 [K06620]
EGF (1950): epidermal growth factor [K04357]
EGFR (1956): epidermal growth factor receptor [K04361; EC 2.7.10.1]
AKT1 (207): AKT serine/threonine kinase 1 [K04456; EC 2.7.11.1]
AKT2 (208): AKT serine/threonine kinase 2 [K04456; EC 2.7.11.1]
FGF1 (2246): fibroblast growth factor 1 [K04358, K18496]
FGF2 (2247): fibroblast growth factor 2 [K04358, K18497]
FGF3 (2248): fibroblast growth factor 3 [K04358]
FGF4 (2249): fibroblast growth factor 4 [K04358]
FGF5 (2250): fibroblast growth factor 5 [K04358]
FGF6 (2251): fibroblast growth factor 6 [K04358]
FGF7 (2252): fibroblast growth factor 7 [K04358]
FGF8 (2253): fibroblast growth factor 8 [K04358]
FGF9 (2254): fibroblast growth factor 9 [K04358]
FGF10 (2255): fibroblast growth factor 10 [K04358]
FGFR1 (2260): fibroblast growth factor receptor 1 [K04362; EC 2.7.10.1]
FGF20 (26281): fibroblast growth factor 20 [K04358]
FGF21 (26291): fibroblast growth factor 21 [K04358, K22429]
FGF22 (27006): fibroblast growth factor 22 [K04358]
HGF (3082): hepatocyte growth factor [K05460]
HRAS (3265): HRas proto-oncogene, GTPase [K02833]
IGF1 (3479): insulin like growth factor 1 [K05459]
IGF1R (3480): insulin like growth factor 1 receptor [K05087; EC 2.7.10.1]
ARAF (369): A-Raf proto-oncogene, serine/threonine kinase [K08845; EC 2.7.11.1]
KRAS (3845): KRAS proto-oncogene, GTPase [K07827]
MDM2 (4193): MDM2 proto-oncogene [K06643; EC 2.3.2.27]
MET (4233): MET proto-oncogene, receptor tyrosine kinase [K05099; EC 2.7.10.1]
MITF (4286): melanocyte inducing transcription factor [K09455]
GADD45B (4616): growth arrest and DNA damage inducible beta [K04402]
NRAS (4893): NRAS proto-oncogene, GTPase [K07828]
POLK (51426): DNA polymerase kappa [K03511; EC 2.7.7.7]
PDGFA (5154): platelet derived growth factor subunit A [K04359]
PDGFB (5155): platelet derived growth factor subunit B [K04359, K17386]
PDGFRA (5156): platelet derived growth factor receptor alpha [K04363; EC 2.7.10.1]
PDGFRB (5159): platelet derived growth factor receptor beta [K05089; EC 2.7.10.1]
PIK3CA (5290): phosphatidylinositol-4,5-bisphosphate 3-kinase catalytic subunit alpha [K00922; EC 2.7.1.153]
PIK3CB (5291): phosphatidylinositol-4,5-bisphosphate 3-kinase catalytic subunit beta [K00922; EC 2.7.1.153]
PIK3CD (5293): phosphatidylinositol-4,5-bisphosphate 3-kinase catalytic subunit delta [K00922; EC 2.7.1.153]
PIK3R1 (5295): phosphoinositide-3-kinase regulatory subunit 1 [K02649]
PIK3R2 (5296): phosphoinositide-3-kinase regulatory subunit 2 [K02649]
MAPK1 (5594): mitogen-activated protein kinase 1 [K04371; EC 2.7.11.24]
MAPK3 (5595): mitogen-activated protein kinase 3 [K04371; EC 2.7.11.24]
PDGFC (56034): platelet derived growth factor C [K05450]
MAP2K1 (5604): mitogen-activated protein kinase kinase 1 [K04368; EC 2.7.12.2]
MAP2K2 (5605): mitogen-activated protein kinase kinase 2 [K04369; EC 2.7.12.2]
BAD (572): BCL2 associated agonist of cell death [K02158]
PTEN (5728): phosphatase and tensin homolog [K01110; EC 3.1.3.16, 3.1.3.48, 3.1.3.67]
BAK1 (578): BCL2 antagonist/killer 1 [K14021]
BAX (581): BCL2 associated X, apoptosis regulator [K02159]
RAF1 (5894): Raf-1 proto-oncogene, serine/threonine kinase [K04366; EC 2.7.11.1]
RB1 (5925): RB transcriptional corepressor 1 [K06618]
CCND1 (595): cyclin D1 [K04503]
BRAF (673): B-Raf proto-oncogene, serine/threonine kinase [K04365; EC 2.7.11.1]
TP53 (7157): tumor protein p53 [K04451]
PDGFD (80310): platelet derived growth factor D [K05450]
FGF23 (8074): fibroblast growth factor 23 [K04358, K22428]
PIK3R3 (8503): phosphoinositide-3-kinase regulatory subunit 3 [K02649]
FGF18 (8817): fibroblast growth factor 18 [K04358]
FGF17 (8822): fibroblast growth factor 17 [K04358]
FGF16 (8823): fibroblast growth factor 16 [K04358]
FGF19 (9965): fibroblast growth factor 19 [K04358, K22603]
CDH1 (999): cadherin 1 [K05689]

Compounds on the reference map, across all species:
Phosphatidylinositol-3,4,5-trisphosphate

Network elements:
Mutation-activated KRAS/NRAS to ERK signaling pathway (N00012): (KRAS*,NRAS*) -> RAF -> MEK -> ERK -> CCND1
Mutation-activated BRAF to ERK signaling pathway (N00013): BRAF* -> MEK -> ERK
Mutation-activated KRAS/NRAS to PI3K signaling pathway (N00032): (KRAS*,NRAS*) -> PI3K -> PIP3 -> AKT -| BAD
Deleted PTEN to PI3K signaling pathway (N00051): PTEN* // PIP3 -> AKT
Mutation-inactivated PTEN to PI3K signaling pathway (N00052): PTEN* // PIP3 -> AKT
Deleted p14(ARF) to p21-cell cycle G1/S (N00067): CDKN2A* // MDM2 -| TP53 => CDKN1A -| (CCND+CDK4/6) -> RB1 // E2F
Mutation-inactivated p16(INK4a) to p16-cell cycle G1/S (N00070): CDKN2A* // (CCND+CDK4/6) -> RB1 // E2F
Deleted p16(INK4a) to p16-cell cycle G1/S (N00071): CDKN2A* // (CCND+CDK4/6) -> RB1 // E2F
Mutation-activated CDK4 to cell cycle G1/S (N00073): (CCND+CDK4*) -> RB1 // E2F
Mutation-inactivated p14(ARF) to p21-cell cycle G1/S (N00076): CDKN2A* // MDM2 -| TP53 => CDKN1A -| (CCND+CDK4/6) -> RB1 // E2F
Mutation-inactivated TP53 to transcription (N00115): TP53* // (CDKN1A,GADD45,BAX,BAK1,DDB2,POLK)

Diseases:
Melanoma (H00038)

Drugs:
Vemurafenib (JAN/USAN/INN); Dabrafenib mesylate (USAN); Trametinib dimethyl sulfoxide (JAN/USAN); Binimetinib (JAN/USAN/INN); Cobimetinib fumarate (USAN); Encorafenib (JAN/USAN/INN)

Related pathways:
MAPK signaling pathway; Cell cycle; p53 signaling pathway; PI3K-Akt signaling pathway; Adherens junction; Melanogenesis

References:
Miller AJ and Mihm MC Jr. Melanoma. N Engl J Med 355:51-65 (2006) doi:10.1056/NEJMra052166
Chin L. The genetics of malignant melanoma: lessons from mouse and man. Nat Rev Cancer 3:559-70 (2003) doi:10.1038/nrc1145
Takata M and Saida T. Genetic alterations in melanocytic tumors. J Dermatol Sci 43:1-10 (2006) doi:10.1016/j.jdermsci.2006.05.002
Chudnovsky Y et al. Melanoma genetics and the development of rational therapeutics. J Clin Invest 115:813-24 (2005) doi:10.1172/JCI24808
Merlino G. Cancer biology: the weakest link? Nature 436:33-5 (2005) doi:10.1038/436033a
Garraway LA et al. Integrative genomic analyses identify MITF as a lineage survival oncogene amplified in malignant melanoma. Nature 436:117-22 (2005) doi:10.1038/nature03664
Levy C et al. MITF: master regulator of melanocyte development and melanoma oncogene. Trends Mol Med 12:406-14 (2006) doi:10.1016/j.molmed.2006.07.008
Tsao H et al. Genetic interaction between NRAS and BRAF mutations and PTEN/MMAC1 inactivation in melanoma. J Invest Dermatol 122:337-41 (2004) doi:10.1046/j.0022-202X.2004.22243.x
Gruss C and Herlyn M. Role of cadherins and matrixins in melanoma. Curr Opin Oncol 13:117-23 (2001) doi:10.1097/00001622-200103000-00006
Thompson JF et al. Cutaneous melanoma. Lancet 365:687-701 (2005) doi:10.1016/S0140-6736(05)17951-3
Omholt K et al. NRAS and BRAF mutations arise early during melanoma pathogenesis and are preserved throughout tumor progression. Clin Cancer Res 9:6483-8 (2003)
Hussein MR. The TP53 tumor suppressor gene and melanoma tumorigenesis: is there a relationship? Tumour Biol 25:200-7 (2004) doi:10.1159/000081103
Lazar-Molnar E et al. Autocrine and paracrine regulation by cytokines and growth factors in melanoma. Cytokine 12:547-54 (2000) doi:10.1006/cyto.1999.0614
